MNXR178536: RXN2GG-5222.c

Reaction: bayogenin (MNXM43371) = CPD2GG-5266 (MNXM507085)
Not balanced or not checked.
EC numbers: 1.14.-.-

The same reaction in each source database:
- ModelSEED rxn28816 (RXN2GG-5222.c): CPD2GG-5266 = bayogenin
